Text mining of the figure suggests these Homo sapiens genes: PIK3CG, PIK3R4, PRKD3, PAK6, PIK3CD, PIK3R3, PIK3CB, PRKCA, PAK5, PIK3CA, PAK2, ARHGEF7, RAC1, PAK3, PIK3R5, PAK4, PAK1, PRKCD, PRKCZ, SRC, PRKCE, PRKCH, PIK3R6, PRKCB, PRKCI, PRKCQ, PRKCG

Caption: Schematic diagram of the signaling pathway for Ang II-stimulated VSMC migration. Ang II stimulates VSMC migration through activation of multiple kinases such as Src, PKC and PI3-K. These kinases function upstream of βPIX-Rac1 pathway which sequentially activates PAK1 and NAD(P)H oxidase leading to ROS production. In the present study we have demonstrated that βPIX-dependent Rac1 activation is critically involved in the Ang II signaling. Regarding PAK1 activation, only Src is considered to function upstream of βPIX-Rac1 (). Src can activate PAK1 via PDK1 in a βPIX-Rac1 independent manner (not shown) (). Although ROS is produced via Src-βPIX-Rac1-NAD(P)H oxidase, it can amplify its production through recycling a positive feedback loop. Thus, ROS generation can be sustained for several hours, which explains the mechanism for Ang II-stimulated VSMC migration.
Paper: Involvement of βPIX in angiotensin II-induced migration of vascular smooth muscle cells. Eun-Young Shin, et al. Exp Mol Med. 2009 Jun 30;41(6):387-396. PMC2705859, Figure 5
Pathway figure: Signaling pathway for Ang II-stimulated VSMC migration
